L-methionine biosynthesis via de novo pathway in Acinetobacter baumannii (strain ACICU)

Class: Amino-acid biosynthesis

Sub-pathway: O-succinyl-L-homoserine from L-homoserine
Step 1 of 1: Homoserine O-succinyltransferase, gene metXS (ACICU_00482), UniProt B2I3B6, EC 2.3.1.46
  L-homoserine + succinyl-CoA = O-succinyl-L-homoserine + CoA [RHEA:22008]
  Location: Cytoplasm
  Function: Transfers a succinyl group from succinyl-CoA to L-homoserine, forming succinyl-L-homoserine.
  Evidence for the pathway: by sequence model
